Mapping of differential metabolites on metabolic pathway for leaves (a) and roots (b)
Altitudinal Variation on Metabolites, Elements, and Antioxidant Activities of Medicinal Plant Asarum. Liben Pan, et al. Metabolites. 2023 Dec;13(12). PMC10745449, F6

Mapping of differential metabolites on metabolic pathway for leaves (a) and roots (b). L indicates low-altitude areas, M indicates middle-altitude areas, and H indicates high-altitude areas
